The Taste of Caffeine
The Taste of Caffeine. Rachel L. Poole, et al. J Caffeine Res. 2017 Jun 1;7(2):39-52. PMC5488350, FIG. 1.

The canonical taste transduction pathway. Caffeine, and other chemicals that elicit bitter taste sensations, activate T2R-type GPCRs. GPCRs have seven domains that span the plasma membrane. When bitter tasting chemicals bind to T2Rs, this elicits an intracellular signaling cascade that starts with activation of G-proteins (e.g., α-gustducin). Activation of Gα causes the dissociation of βγ subunits, which then activate the enzyme PLCβ2. PLCβ2 then cleaves PIP2 into IP3. The IP3 triggers release of calcium from the endoplasmic reticulum by binding to ITPR3s. This calcium release activates and opens TRPM5 leading to sodium influx and depolarization of the taste cell. This depolarization activates voltage-gated sodium channels (VGNC) boosting the depolarization triggered by TRPM5, which triggers the release of ATP through CALHM1 channels. The signal, transmitted by ATP release, is then conveyed to the brain through peripheral nerve fibers that express purinergic receptors. ATP, adenosine triphosphate; T2R, taste 2 receptor; TRPM5, transient receptor potential cation channel subfamily M member 5.

Possible Homo sapiens genes, matched automatically to the figure's text: PLCB2, TRPM5, ITPR3, CALHM1
